Left side:
- 2-all-trans-octaprenylphenol [2-octaprenylphenol]: CHEBI:40407; formula C46H70O, charge 0; SMILES CC(C)=CCC/C(C)=C/CC/C(C)=C/CC/C(C)=C/CC/C(C)=C/CC/C(C)=C/CC/C(C)=C/CC/C(C)=C/Cc1ccccc1O
- prephenate [(1s,4s)-prephenate(2−)]: CHEBI:29934; formula C10H8O6, charge -2; SMILES O=C([O-])C(=O)C[C@]1(C(=O)[O-])C=C[C@@H](O)C=C1
- A [hydrogen acceptor]: CHEBI:13193; formula R, charge 0; SMILES *
- H(+) [hydron]: CHEBI:15378; formula H, charge 1; SMILES [H+]
Right side:
- 3-(all-trans-octaprenyl)benzene-1,2-diol: CHEBI:1233; formula C46H70O2, charge 0; SMILES CC(C)=CCC/C(C)=C/CC/C(C)=C/CC/C(C)=C/CC/C(C)=C/CC/C(C)=C/CC/C(C)=C/CC/C(C)=C/Cc1cccc(O)c1O
- 3-phenylpyruvate [keto-phenylpyruvate]: CHEBI:18005; formula C9H7O3, charge -1; SMILES O=C([O-])C(=O)Cc1ccccc1
- AH2 [hydrogen donor]: CHEBI:17499; formula H2R, charge 0; SMILES [H]*[H]
- CO2 [carbon dioxide]: CHEBI:16526; formula CO2, charge 0; SMILES O=C=O
Reaction SMILES (left to right): CC(C)=CCC/C(C)=C/CC/C(C)=C/CC/C(C)=C/CC/C(C)=C/CC/C(C)=C/CC/C(C)=C/CC/C(C)=C/CC1=C(O)C=CC=C1.[H][C@]1(O)C=C[C@@](CC(=O)C(=O)[O-])(C(=O)[O-])C=C1.*.[H+]>>CC(C)=CCC/C(C)=C/CC/C(C)=C/CC/C(C)=C/CC/C(C)=C/CC/C(C)=C/CC/C(C)=C/CC/C(C)=C/CC1=C(O)C(O)=CC=C1.O=C([O-])C(=O)CC1=CC=CC=C1.[H]*[H].O=C=O
Status: approved, chemically balanced.

Enzymes curated in Swiss-Prot (2 proteins, 1 organisms):
- Escherichia coli (strain K12): ubiV, Ubiquinone biosynthesis hydroxylase UbiV (P45475; physiological direction left-to-right; experimental; PMID:38507448); ubiU, Ubiquinone biosynthesis hydroxylase UbiU (P45527; physiological direction left-to-right; experimental; PMID:38507448)

Literature: PMID:38507448, PMID:31289180

These participants make up RHEA:81675: 2-all-trans-octaprenylphenol + prephenate + A + H(+) = 3-(all-trans-octaprenyl)benzene-1,2-diol + 3-phenylpyruvate + AH2 + CO2
Cross-references: EcoCyc RXN-24716; MetaCyc RXN-24716
Specific form of: a 2-(all-trans-polyprenyl)phenol + prephenate + A + H(+) = a 3-(all-trans-polyprenyl)benzene-1,2-diol + 3-phenylpyruvate + AH2 + CO2 (RHEA:81671)
